L-leucine biosynthesis in Xanthomonas oryzae pv. oryzae (strain PXO99A)

Class: Amino-acid biosynthesis

Sub-pathway: L-leucine from 3-methyl-2-oxobutanoate
Step 1 of 4: 2-isopropylmalate synthase, gene leuA (PXO_02609), UniProt B2SNG9, EC 2.3.3.13
  3-methyl-2-oxobutanoate + acetyl-CoA + H2O = (2S)-2-isopropylmalate + CoA + H(+) [RHEA:21524]
  Cofactors: Mn(2+)
  Location: Cytoplasm
  Function: Catalyzes the condensation of the acetyl group of acetyl-CoA with 3-methyl-2-oxobutanoate (2-ketoisovalerate) to form 3-carboxy-3-hydroxy-4-methylpentanoate (2-isopropylmalate).
  Evidence for the pathway: by sequence model
Step 2 of 4: 3-isopropylmalate dehydratase large subunit, gene leuC (PXO_02613), UniProt B2SNH4, EC 4.2.1.33
  (2R,3S)-3-isopropylmalate = (2S)-2-isopropylmalate [RHEA:32287]
  Cofactors: [4Fe-4S] cluster
  Evidence for the pathway: by sequence model
Step 2 of 4: 3-isopropylmalate dehydratase small subunit, gene leuD (PXO_02612), UniProt B2SNH3, EC 4.2.1.33
  (2R,3S)-3-isopropylmalate = (2S)-2-isopropylmalate [RHEA:32287]
  Evidence for the pathway: by sequence model
